Organism: Clostridium botulinum (strain ATCC 19397 / Type A)

Sub-pathway: D-glyceraldehyde 3-phosphate and acetaldehyde from 2-deoxy-alpha-D-ribose 1-phosphate
Step 2 of 2: Deoxyribose-phosphate aldolase, gene deoC (CLB_1583), UniProt A7FU73, EC 4.1.2.4
  2-deoxy-D-ribose 5-phosphate = D-glyceraldehyde 3-phosphate + acetaldehyde [RHEA:12821]
  Location: Cytoplasm
  Function: Catalyzes a reversible aldol reaction between acetaldehyde and D-glyceraldehyde 3-phosphate to generate 2-deoxy-D-ribose 5-phosphate.
  Evidence for the pathway: by sequence model

Pathway: 2-deoxy-D-ribose 1-phosphate degradation (carbohydrate degradation) in Clostridium botulinum (strain ATCC 19397 / Type A).
